Type: synthetic organic, approved drug

Targets:
- DAT [SLC6A3] (inhibitor, inhibition; pIC50 6.3; human; PMID 31617718)
- NET [SLC6A2] (inhibitor, inhibition; pIC50 6.1; human; PMID 31617718)
- SERT [SLC6A4] (inhibitor, inhibition; pIC50 6.1; human; PMID 31617718)

Ligand: toludesvenlafaxine